# ZMIZ1
Type: protein
Organism: Homo sapiens
Identifier: Q9ULJ6
Protein name: Zinc finger MIZ domain-containing protein 1

Targets:
1. ZMIZ1 up-regulates Chromatine_condensation (phenotype) (indirect). PMID 26522984
2. ZMIZ1 up-regulates the activity of AR by binding. PMID 14609956
3. ZMIZ1 up-regulates the activity of NOTCH1 by binding. PMID 26522984
4. ZMIZ1 increases the expression of MYC by transcriptional regulation. PMID 26522984